UDP-D-apiose biosynthesis (from UDP-D-glucuronate)

Organism: Arabidopsis thaliana
Source: AraCyc 15.0

Identifier: PWY-5113
Pathway class: UDP-sugar Biosynthesis
Part of: UDP-sugars interconversion
Linked pathways: UDP-α-D-glucuronate -> UDP-D-xylose biosynthesis
Evidence: experimental
References: PMID 12969423, 8798473

Summary:
General Information:

D-Apiose is the only plant cell wall monosaccharide with a branched carbon skeleton. In higher plant, it is mainly found as a component of the rhamnogalacturonan II (RGII) pectin fraction of the primary cell walls. In this pectic polysaccharide, D-apiose acts as attachment point for two complex side chains of RGII [PMID 8798473]. The linkage occurs through the formation of a cyclic diester from the hydroxyl groups of the furanose ring of D-apiose with borate, a micronutrient specifically needed by higher plants. The two remaining hydroxyl groups of the RGII-bound borate diester react with a second D-apiose residue from another RGII chain to form a borate tetraester [PMID 8798473, 10224062]. To date, the pathway leading to the incorporation of D-apiose into this polysaccharide remains largely unknown. Before incorporation the sugar is however activated in the form of UDP-D-apiose from the decarboxylation of UDP-D-glucuronate (this pathway). This reaction occurs in a single enzymatic reaction which involves the decarboxylation of the substrate, followed by re-arrangement of the carbon skeleton and ring contraction. The mechanism of formation of UDP-D-apiose has been proposed in [PMID 12969423].

Enzymatic steps:

The enzyme responsible for the formation of UDP-D-apiose was shown to also catalyze the synthesis of UDP-D-xylose, and is commonly known as UDP-D-glucuronate decarboxylase or UDP-apiose/UDP-xylose synthase [PMID 12969423]. The UDP-apiose/UDP-xylose ratio for the Arabidopsis enzyme was determined to be 0.6. The same enzyme was strongly inhibited by UDP-D-galacturonate [PMID 12969423].

Reaction steps:
1. H+ + UDP-α-D-glucuronate => UDP-D-apiose + CO2 (EC 4.1.1; RXN-7770)
   enzyme: UDP-glucuronate decarboxylase, encoded by AT1G08200.1; evidence: computational
   enzyme: UDP-D-apiose synthase, encoded by AXS1 (AT2G27860.1); activated by NAD+ (allosteric); inhibited by UDP, UDP-α-D-galacturonate, UDP-α-D-xylose, NADH (allosteric); Km UDP-α-D-glucuronate 7 µM; evidence: experimental, PMID 12969423. Note: The Vmax value for the conversion of UDP-D-glucuronate to UDP-D-apiose plus UDP-D-xylose is 3.1 nmol.min^-1.mg^-1 protein, giving a Kcat value of 0.3 min^-1 [PMID 12969423].

Genes (2): AXS2, AXS1
